UBE2H (Homo sapiens): relations recorded in Comparative Toxicogenomics Database
Gene-to-gene relations here were derived automatically, often by joining two papers through a shared chemical. They need not mean that one gene acts on the other.

UBE2H has its expression controlled by INS [PMID 28628672]; NOG [PMID 27188386].
UBE2H has its state changed by AQP7 [PMID 11972053, 32406909]; AQP9 [PMID 11972053, 19341753, 32406909]; AS3MT [PMID 28537708, 32406909]; CTSL [PMID 23968587, 32406909]; GSTO1 [PMID 16930657, 32406909]; PNP [PMID 12928150, 19248796, 32406909]; SLCO1B1 [PMID 16479312, 32406909].
UBE2H is affected by 2-methylcholine [PMID 21179406]; 3-isobutyl-1-methyl-7H-xanthine [PMID 28628672]; 4,4'-sulfonyldiphenol [PMID 28628672]; Arsenic Trioxide [PMID 20458559]; Enterolactone [PMID 19167446]; Gold [PMID 29705079]; Resveratrol [PMID 19167446]; Zinc deficiency [PMID 18593933]; acrylamide [PMID 32763439]; aflatoxin B1 [PMID 21641981]; alpha phellandrene [PMID 25075043]; aristolochic acid A [PMID 33212167]; arsenite(3-) [PMID 32406909]; benzo[a]pyrene [PMID 26238291, 34015484]; benzo[a]pyrene diol epoxide I [PMID 19150397, 20018196, 26238291]; bisphenol A [PMID 28628672, 29275510, 30816183, 33221593]; bisphenol F [PMID 28628672]; cadmium atom [PMID 35301059]; cobalt dichloride [PMID 19376846, 24386269]; copper(II) sulfate [PMID 19549813, 20599845]; coumestrol [PMID 19167446]; dexamethasone [PMID 28628672]; diethylstilbestrol [PMID 36621641]; dorsomorphin [PMID 27188386]; entinostat [PMID 26272509].
UBE2H is affected by ethyl methanesulfonate [PMID 23649840]; geldanamycin [PMID 26705709]; hydrogen peroxide [PMID 20044591]; indometacin [PMID 28628672]; ivermectin [PMID 32959892]; lead(0) [PMID 28903495]; leflunomide [PMID 28988120]; methyl methanesulfonate [PMID 23649840]; methylmercury chloride [PMID 23179753, 23458150, 26272509, 27188386]; paracetamol [PMID 21420995, 26690555]; phenobarbital [PMID 19159669]; progesterone [PMID 18037150]; silicon dioxide [PMID 25895662]; sodium arsenite [PMID 20886546, 28595984, 30528433]; sunitinib [PMID 31533062]; temozolomide [PMID 31758290]; trichostatin A [PMID 24935251, 28542535]; urethane [PMID 28818685]; valproic acid [PMID 21427059, 23179753, 23527032, 26272509, 27188386, 28001369].
UBE2H is in a complex with G3BP1.